Organism: Homo sapiens
EC: 3.5.4.34
Location: Cytoplasmic
General function: Involved in RNA binding
Specific function: Specifically deaminates adenosine-37 to inosine in tRNA-Ala.
Domains: A_deamin; (PF02137)

Reactions:
tRNA(Ala) adenine + Water = tRNA(Ala) hypoxanthine + Ammonia (experimental data; R10231)

Associated metabolites:
Inosine; Water; Ammonia

Gene Ontology:
Biological process: tRNA processing
Function: catalytic activity; adenosine deaminase activity; hydrolase activity, acting on carbon-nitrogen (but not peptide) bonds, in cyclic amidines; rna binding; binding; hydrolase activity; hydrolase activity, acting on carbon-nitrogen (but not peptide) bonds; nucleic acid binding
Molecular function: metal ion binding; RNA binding; tRNA-specific adenosine deaminase activity
Process: cellular macromolecule metabolic process; rna metabolic process; macromolecule metabolic process; rna processing; metabolic process

References:
PMID 14702039, PMID 15489334, PMID 10430867

Protein: tRNA-specific adenosine deaminase 1 (gene ADAT1, UniProt Q9BUB4, HMDBP10863); also called hADAT1, tRNA-specific adenosine-37 deaminase